A drug

Properties:
  Formula: C17H19N5O2. C2H6O4S
  Exact mass: 451.1526
  Mol weight: 451.50

Efficacy:
  Antiproliferative, Antimetabolite

Targets:
  DHFR

Pathways of the targets:
  One carbon pool by folate (hsa00670)
  Folate biosynthesis (hsa00790)

This drug is Piritrexim isethionate (USAN).
KEGG drug D05500

Classification:
  Target-based classification of drugs > Enzymes > Oxidoreductases (EC1) > Dihydrofolate reductase > DHFR

Cross-references:
  CAS: 79483-69-5
  PubChem: 47207169
  LigandBox: D05500
